CEBPZ: innate immunity interactions
Curated in InnateDB. Organism: Homo sapiens.

CEBPZ interacts with CRP (physical association; CRP dna). electrophoretic mobility supershift assay, epithelial cell, hepatoma cell, PMID 17513780
CEBPZ interacts with TP73 (physical association). pull down, PMID 12534345; anti tag coimmunoprecipitation, fibroblast, kidney, PMID 12534345; affinity chromatography technology, PMID 12534345
EED interacts with CEBPZ (physical association). anti bait coimmunoprecipitation, epithelial cell, prostate gland, PMID 24457600; affinity chromatography technology, PMID 24457600
RNF2 interacts with CEBPZ (physical association). anti bait coimmunoprecipitation, epithelial cell, prostate gland, PMID 24457600; affinity chromatography technology, PMID 24457600
TP53 interacts with CEBPZ (physical association). pull down, PMID 12534345; anti tag coimmunoprecipitation, fibroblast, kidney, PMID 12534345; affinity chromatography technology, PMID 12534345; anti bait coimmunoprecipitation, PMID 12534345